Organism: Homo sapiens

Complexes listed under this subunit:
HT_SC_Cluster294: NMNAT3, NMNAT2, [this subunit] [Compleat]
[this subunit] x3 [PDB; PDB:1kqn, PDB:1kr2, PDB:1kqo, PDB:1gzu]

Subunit: NMNAT1